Reaction: 7 malonyl-CoA (MNXM1106093) + 6 H(+) (MNXM1) + O-(S-hexanoylpantetheine-4'-phosphoryl)-L-serine residue (MNXM728620) = noranthrone (MNXM12483) + 7 CO2 (MNXM13) + 7 CoA (MNXM727276) + a soluble [acyl-carrier protein] (MNXM740695) + 2 H2O (WATER)
Mass and charge balanced.
Compounds:
- malonyl-CoA (MNXM1106093; chebi:57384), C24H33N7O19P3S, charge -5, SMILES CC(C)(COP(=O)([O-])OP(=O)([O-])OC[C@H]1O[C@@H](N2C=NC3=C2N=CN=C3N)[C@H](O)[C@@H]1OP(=O)([O-])[O-])[C@@H](O)C(=O)NCCC(=O)NCCSC(=O)CC(=O)[O-]
- H(+) (MNXM1; mnx:PROTON), H, charge 1, SMILES [H+]
- O-(S-hexanoylpantetheine-4'-phosphoryl)-L-serine residue (MNXM728620; chebi:78459), C20H35N3O9PS*2, charge -1, SMILES [*]N[C@@H](COP(=O)([O-])OCC(C)(C)[C@@H](O)C(=O)NCCC(=O)NCCSC(=O)CCCCC)C([*])=O
- noranthrone (MNXM12483; chebi:77904), C20H19O6, charge -1, SMILES CCCCCC(=O)C1=C(O)C=C2CC3=C(C(=O)C2=C1O)C(O)=CC([O-])=C3
- CO2 (MNXM13; chebi:16526), CO2, charge 0, SMILES O=C=O
- CoA (MNXM727276; chebi:57287), C21H32N7O16P3S, charge -4, SMILES CC(C)(COP(=O)([O-])OP(=O)([O-])OC[C@H]1O[C@@H](N2C=NC3=C2N=CN=C3N)[C@H](O)[C@@H]1OP(=O)([O-])[O-])[C@@H](O)C(=O)NCCC(=O)NCCS
- a soluble [acyl-carrier protein] (MNXM740695; metacycM:ACP), C14H25N3O8PS*2, charge -1, SMILES [*]N[C@@H](COP(=O)([O-])OCC(C)(C)[C@@H](O)C(=O)NCCC(=O)NCCS)C([*])=O
- H2O (WATER; mnx:WATER), H2O, charge 0, SMILES [H]O[H]

The same reaction in each source database:
- MetaCyc: a hexanoyl-[acp] + 7 malonyl-CoA + 5 H+ => norsolorinate anthrone + a soluble [acyl-carrier protein] + 7 coenzyme A + 7 CO2 + 2 H2O

Names: noranthrone synthase
EC numbers: 2.3.1.221 (noranthrone synthase)
Source identifiers: MetaCyc RXN-9479
MetaNetX MNXR150780
